Signaling by BMP

Organism: Homo sapiens
Source: Reactome R-HSA-201451; GO: BMP signaling pathway (GO:0030509)

Parent pathway: Signaling by TGFB family members

Bone morphogenetic proteins (BMPs) have many biological activities in various tissues, including bone, cartilage, blood vessels, heart, kidney, neurons, liver and lung. They are members of the Transforming growth factor-Beta (TGFB) family. They bind to type II and type I serine-threonine kinase receptors, which transduce signals through SMAD and non-SMAD signalling pathways. BMP signalling is linked to a wide variety of clinical disorders, including vascular diseases, skeletal diseases and cancer. BMPs typically activate BMP type I receptors and signal via SMAD1, 5 and 8. They can be classified into several subgroups, including the BMP2/4 group, the BMP5-8 osteogenic protein-1 (OP1) group, the growth and differentiation factor (GDF) 5-7 group and the BMP9/10 group. Most of the proteins of the BMP2/4, OP1 and BMP9/10 groups induce formation of bone and cartilage tissues in vivo, while the GDF5-7 group induce cartilage and tendon-like, but not bone-like, tissues (Miyazono et al. 2010). Members of the TGFB family bind to two types of serine-threonine kinase receptors, type I and type II (Massagué 2012). BMPs can bind type I receptors in the absence of type II receptors, but both types are required for signal transduction. The presence of both types dramatically increases binding affinity (Rozenweig et al. 1995). The type II receptor kinase transphosphorylates the type I receptor, which transmits specific intracellular signals. Type I and type II receptors share similar structural properties, comprised of a relatively short extracellular domain, a single membrane-spanning domain and an intracellular domain containing a serine-threonine kinase domain. Seven receptors, collectively referred to as the Activin receptor-like kinases (ALK), have been identified as type I receptors for the TGFB family in mammals. ALKs are classified into three groups based on their structure and function, the BMPRI group (Bone morphogenetic protein receptor type-1A, ALK3, BMPR1A and Bone morphogenetic protein receptor type-1B, ALK6, BMPR1B), the ALK1 group (Serine/threonine-protein kinase receptor R3, ALK1, ACVRL1 and Activin receptor type-1, ALK2, ACVR1) and the TBetaR1 group (Activin receptor type-1B, ALK4, ACVR1B and TGF-beta receptor type-1, ALK5, TGFBR1 and Activin receptor type-1C, ALK7, ACVR1C) (Kawabata et al. 1998). ALK1 group and BMPRI group activate SMAD1/5/8 and transduce similar intracellular signals. The TBetaR1 group activate SMAD2/3. BMPR1A and ACVR1 are widely expressed. BMPR1B shows a more restricted expression profile. ACVRL1 is limited to endothelial cells and a few other cell types. The binding specificities of BMPs to type I receptors is affected by the type II receptors that are present (Yu et al. 2005). Typically, BMP2 and BMP4 bind to BMPR1A and BMPR1B (ten Dijke et al. 1994). BMP6 and BMP7 bind strongly to ACVR1 and weakly to BMPR1B. Growth/differentiation factor 5 (BMP14, GDF5) preferentially binds to BMPR1B, but not to other type I receptors (Nishitoh et al. 1995). BMP9 and BMP10 bind to ACVRL1 and ACVRL (Scharpfenecker et al. 2007). BMP type I receptors are shared by other members of the TGFB family. Three receptors, Bone morphogenetic protein receptor type-2 (BMPR2), Activin receptor type-2A (ACVR2A) and Activin receptor type-2B (ACVR2B) are the type II receptors for mammalian BMPs. They are widely expressed in various tissues. BMPR2 is specific for BMPs, whereas ACVR2A and ACVR2B are shared with activins and myostatin. BMP binding and signalling can be affected by coreceptors. Glycosylphosphatidylinositol (GPI)-anchored proteins of the repulsive guidance molecule (RGM) family, including RGMA, RGMB (DRAGON) and Hemojuvelin (HFE2, RGMC) are coreceptors for BMP2 and BMP4, enhancing signaling (Samad et al. 2005, Babitt et al. 2005, 2006). They interact with BMP type I and/or type II receptors and bind BMP2 and BMP4, but not BMP7 or TGFB1. BMP2/4 signalling normally involves BMPR2, not ACVR2A or ACVR2B. Cells transfected with RGMA use both BMPR2 and ACVR2A for BMP-2/4 signalling, suggesting that RGMA facilitates the use of ACVR2A by BMP2/4 (Xia et al. 2007). Endoglin (ENG) is a transmembrane protein expressed in proliferating endothelial cells. It binds various ligands including TGFB1/3, Activin-A and BMP2/7 (Barbara et al. 1999). It inhibits TGFB-induced responses and enhances BMP7-induced responses (Scherner et al. 2007). Mutations in ENG result in hereditary haemorrhagic telangiectasia (HHT1), also known as OslerWeberRendu disease, while mutations in ACVRL1 lead to HHT2, suggesting that they act in a common signalling pathway (McAllister et al. 1994, Johnson et al. 1996). BMP2 is a dimeric protein, having two receptor-binding motifs. One is a high-affinity binding site for BMPR1A, the other is a low-affinity binding site for BMPR2 (Kirsch et al. 2000). In the absence of ligand stimulation, small fractions of type II and type I receptors are present as preexisting homodimers and heterodimers on the cell surface. Ligand-binding increases oligomerization. The intracellular domains of type I receptors have a characteristic GS domain (glycine and serine-rich domain) located N-terminal to the serine-threonine kinase domains. Type II receptor kinases are constitutively active in the absence of ligand. Upon ligand binding, the type II receptor kinase phosphorylates the GS domain of the type I receptor, a critical event in signal transduction by the serine/threonine kinase receptors (Miyazono et al. 2010). Activation of the TGFBR1 receptor has been studied in detail. The inactive conformation is maintained by interaction between the GS domain, the N-terminal lobe and the activation loop of the kinase (Huse et al. 1999). When the GS domain is phosphorylated by the type II receptor kinase, the TGFBR1 kinase is converted to an active conformation. Mutations of Thr-204 in TGFBR1 and the corresponding Gln in BMP type I receptors lead to their constitutive activation. The L45 loop, in the kinase domain of type I receptors, specifically interacts with receptor-regulated Smads (R-Smads). Neurotrophic tyrosine kinase receptor type 3 (NT-3 growth factor receptor, TrkC, NTRK3) directly binds BMPR2, interfereing with its interaction with BMPR1A, which inhibits downstream signalling (Jin et al. 2007). Tyrosine-protein kinase transmembrane receptor ROR2 and BMPR1B form a heteromeric complex in a ligand independent fashion that modulatesGDF5-BMPR1B signalling by inhibition of Smad1/5 signalling (Sammar et al. 2004). Type I receptor kinases activated by the type II receptor kinases, phosphorylate R-Smads. R-Smads then form a complex with common-partner Smad (co-Smad) and translocate to the nucleus. The oligomeric Smad complexes regulate the transcription of target genes through interaction with various transcription factors and transcriptional coactivators or corepressors. Inhibitory Smads (I-Smads) negatively regulate the action of R-Smads and/or co-Smads. Eight different Smads have been identified in mammals. Smad1, Smad5 and Smad8 are R-Smads in BMP signalling pathways (BMP-specific R-Smads). Smad2 and Smad3 are R-Smads in TGFB/activin
signalling pathways. BMP receptors can phosphorylate Smad2 in certain types of cells (Murakami et al. 2009). Smad1, Smad5 and Smad8 are structurally highly similar to each other. The functional differences between them are largely unknown. Smad4 is the only co-Smad in mammals, shared by both BMP and TGFB/activin signalling pathways. Smad6 and Smad7 are I-Smads.
Evidence (PubMed): 15671031, 15975920, 17942918, 17376778, 9720756, 8640225, 28348038, 8006002, 7644468, 10025408, 22992590, 8702914, 17472960, 9872992, 16604073, 15569154, 15883158, 10880444, 7894484, 19762341

Steps, following the curated links (steps without a link are placed after those that make their inputs):

1. Formation of a heteromeric BMP receptor complex
BMP receptors, unlike TGF-beta receptors are known to form hetero-oligomeric complexes in the endoplasmic reticulum and are transported as oligomers to the plasma membrane where they bind ligand. However, evidence for ligand-induced heteromeric BMP receptor complexes on the cell surface has
also been published, leading to a model where both pre-formed and ligand-induced receptor oligomers are encountered on the plasma membrane. Based on the latter, a theory has been formulated that suggests that the signaling outcome from pre-formed and ligand-induced BMP receptor complexes is different. The mechanism that might explain this theory must involve different ways of internalization and trafficking of the BMP receptor complexes.
Inputs: BMPRII dimer + BMPRI dimer
Outputs: BMPRII:BMPRI
Compartment: plasma membrane
Where:
  BMPRII dimer = complex of 2 Type II receptor
  Type II receptor = any of ACVR2A, ACVR2B, BMPR2
  BMPRI dimer = complex of 2 Type I receptor
  Type I receptor = any of BMPR1A, BMPR1B
  BMPRII:BMPRI = complex of BMPRII dimer, BMPRI dimer
Evidence (PubMed): 16672363, 10712517, 11714695
Leads to: step 2

2. BMP2 binds to the receptor complex
The mature dimeric BMP2 binds with high affinity to its signalling receptor, the type II receptor serine/threonine kinase. The type II receptor is known to form dimeric complexes even in the absence of BMP2 (Rosenzweig et al.1995). Also, TGFBR3 (Betaglycan) antagonises BMP2 signalling by binding with ACVR2A (ActRII). TGFBR3 and BMP2 compete for ACVR2A and TGFBR3 thus inhibits BMP2 signalling (Waiter et al. 2003).
Inputs: BMP2 dimer [extracellular region] + BMPRII:BMPRI [plasma membrane]
Outputs: BMP:BMPR [plasma membrane]
Inhibitors (-): INHIBIN-A:TGFBR3:ACVR2A [plasma membrane]
Where:
  BMP2 dimer = complex of 2 BMP2
  BMP:BMPR = complex of BMP2 dimer, BMPRII:BMPRI
  INHIBIN-A:TGFBR3:ACVR2A = complex of INHIBIN-A:TGFBR3, ACVR2A
  INHIBIN-A:TGFBR3 = complex of INHIBIN-A, TGFBR3_mem
  INHIBIN-A = complex of INHBA, INHA
Evidence (PubMed): 12493742, 7644468
Leads to: step 3

3. Type II receptor phosphorylates type I receptor
Formation of the hetero-tetrameric BMP2:receptor complex induces receptor rotation, so that their cytoplasmic kinase domains face each other in a catalytically favourable configuration. The constitutively active type II receptor kinase (which auto-phosphorylates in the absence of ligand), trans-phosphorylates specific serine residues at the conserved Gly-Ser-rich juxtapositioned domain of the type I receptor. It is not known if exactly 8 ATPs are required for the phosphorylation of type I receptor, there could be more or less than this number.
Inputs: BMP:BMPR [plasma membrane] + 8 ATP [cytosol]
Outputs: BMP:BMPRII:P-BMPRI [plasma membrane] + 8 ADP [cytosol]
Catalyst: BMP:BMPR [plasma membrane], activin receptor activity, type II (active unit: BMPR2) (EC 2.7.11.30)
Where:
  BMP:BMPRII:P-BMPRI = complex of BMPRII dimer, p-4S-BMPRI dimer, BMP2 dimer
  p-4S-BMPRI dimer = complex of 2 p-4S-BMPRI
  p-4S-BMPRI = any of p-4S-BMPR1A, p-4S-BMPR1B
  p-4S-BMPR1A: with O-phospho-L-serine at 215, O-phospho-L-serine at 216, O-phospho-L-serine at 218, O-phospho-L-serine at 220
  p-4S-BMPR1B: with 4 x O-phospho-L-serine
Evidence (PubMed): 7791754, 7644468
Leads to: step 13, step 4

4. An anchoring protein, Endofin, recruits R-Smad1/5/8
Endofin is a FYVE domain-containing protein that strongly resembles SARA, the Smad anchor for receptor activation that facilitates TGF-beta signalling. Endofin acts in a similar manner as SARA, it binds to BMP-specific R-Smads, it localizes in early endosomes and it facilitates their phosphorylation, thus promoting signal transduction by the BMP receptors. However, it should be noted that endofin has also been reported to bind to the Co-Smad, Smad4, and to the TGF-beta type receptor, thus enhancing TGF-beta signalling. Since Smad4 is a common Smad that operates in the BMP-specific pathways, the latter observation might imply that endofin could regulate both TGF-beta and BMP signalling, a hypothesis still open for investigation.
Inputs: BMP:BMPRII:P-BMPRI [plasma membrane] + ZFYVE16 [early endosome membrane] + SMAD1/5/8 [cytosol]
Outputs: BMP:p-BMPR:Endofin:SMAD1/5/8 [early endosome membrane]
Where:
  SMAD1/5/8 = any of SMAD1, SMAD5, SMAD9
  BMP:p-BMPR:Endofin:SMAD1/5/8 = complex of BMP:BMPRII:P-BMPRI, ZFYVE16, SMAD1/5/8
Evidence (PubMed): 17356069
Leads to: step 5

5. Activated type I receptor phosphorylates R-Smad1/5/8 directly
Activated type I receptor kinase directly phosphorylates two of the C-terminal serine residues of SMAD1, SMAD5 or SMAD8. Binding of these R-SMADs to the L45 loop of the type I receptor is critical for this event.
Inputs: BMP:p-BMPR:Endofin:SMAD1/5/8 [early endosome membrane] + 2 ATP [cytosol]
Outputs: 2 ADP [cytosol] + BMP:p-BMPR:Endofin:p-2S-SMAD1/5/8 [early endosome membrane]
Catalyst: BMP:p-BMPR:Endofin:SMAD1/5/8 [early endosome membrane], transmembrane receptor protein serine/threonine kinase activity (active unit: BMPR1A) (EC 2.7.11.30)
Where:
  BMP:p-BMPR:Endofin:p-2S-SMAD1/5/8 = complex of BMPRII dimer, p-4S-BMPRI dimer, BMP2 dimer, ZFYVE16, p-2S-SMAD1/5/8
  p-2S-SMAD1/5/8 = any of p-S463,S465-SMAD1, p-S463,S465-SMAD5, p-S465,S467-SMAD9
  p-S463,S465-SMAD1: with O-phospho-L-serine at 463, O-phospho-L-serine at 465
  p-S463,S465-SMAD5: with O-phospho-L-serine at 463, O-phospho-L-serine at 465
  p-S465,S467-SMAD9: with O-phospho-L-serine at 465, O-phospho-L-serine at 467
Evidence (PubMed): 11100470, 8653785, 9136927
Leads to: step 6

6. Phospho-R-Smad1/5/8 dissociates from the receptor complex
Upon phosphorylation of the R-SMAD (SMAD2/3), the conformation of the C-terminal (MH2) domain of the R-SMAD changes, lowering its affinity for the type I receptor and ZFYVE9 (SARA). As a result, the phosphorylated R-SMAD dissociates from the activated receptor complex (TGFBR).
Inputs: BMP:p-BMPR:Endofin:p-2S-SMAD1/5/8 [early endosome membrane]
Outputs: BMP:p-BMPR:Endofin [early endosome membrane] + p-2S-SMAD1/5/8 [cytosol]
Where:
  BMP:p-BMPR:Endofin = complex of BMPRII dimer, p-4S-BMPRI dimer, BMP2 dimer, ZFYVE16
Evidence (PubMed): 15350224, 9346966, 8980228, 9311995, 8893010, 17356069, 9136927
Leads to: step 11, step 7

7. Phospho-R-Smad1/5/8 forms a complex with Co-Smad
The phosphorylated C-terminal tail of R-SMAD induces a conformational change in the MH2 domain (Qin et al. 2001, Chacko et al. 2004), which now acquires high affinity towards Co-SMAD i.e. SMAD4 (common mediator of signal transduction in TGF-beta/BMP signaling). The R-SMAD:Co-SMAD complex (Nakao et al. 1997) most likely is a trimer of two R-SMADs with one Co-SMAD (Kawabata et al. 1998). It is important to note that the Co-SMAD itself cannot be phosphorylated as it lacks the C-terminal serine motif.
ZFYVE16 (endofin) promotes SMAD heterotrimer formation. ZFYVE16 can bind TGFBR1 and facilitate SMAD2 phosphorylation, and it can also bind SMAD4, but the exact mechanism of ZFYVE16 (endofin) action in the context of TGF-beta receptor signaling is not known (Chen et al. 2007).
SARS-CoV-1 nucleocapsid protein (N) associates with SMAD3 and this binding interferes with the complex formation between SMAD3 and SMAD4. By this mechanism N modulates TGF-beta signaling to block apoptosis of SARS-CoV-infected host cells (Zhao et al. 2008).
Inputs: 2 p-2S-SMAD1/5/8 + SMAD4
Outputs: Phospho-r-SMAD1/5/8:Co-SMAD
Compartment: cytosol
Where:
  Phospho-r-SMAD1/5/8:Co-SMAD = complex of SMAD4, 2 p-2S-SMAD1/5/8
Evidence (PubMed): 15350224, 9670020, 17272273, 11779505, 9311995, 8893010
Leads to: step 8

8. The phospho-R-Smad1/5/8:Co-Smad transfers to the nucleus
The phosphorylated-r-SMAD1/5/8:Co-SMAD complex rapidly translocates to the nucleus where it binds directly to DNA and interacts with a plethora of transcription co-factors. Regulation of target gene expression can be either positive or negative. A classic example of a target gene of the pathway are the genes encoding for i-SMADs. Thus, BMP2/SMAD signalling induces the expression of the negative regulators of the pathway (a negative feedback loop).
Inputs: Phospho-r-SMAD1/5/8:Co-SMAD [cytosol]
Outputs: Phospho-r-SMAD1/5/8:Co-SMAD complex [nucleoplasm]
Where:
  Phospho-r-SMAD1/5/8:Co-SMAD complex = complex of 2 Phospho-R-SMAD1/5/9, SMAD4
  Phospho-R-SMAD1/5/9 = any of p-S463,S465-SMAD1, p-S463,S465-SMAD5, p-S465,S467-SMAD9
Evidence (PubMed): 12592392, 12821673, 11509558
Leads to: step 10
Leads on, in another pathway, to: RUNX2 binds SMAD1 in the nucleus (in RUNX2 regulates bone development)

9. SKI complexes with the Smad complex, suppressing BMP2 signalling
SKI and SKIL (SNO) are able to recruit NCOR and possibly other transcriptional repressors to SMAD2/3:SMAD4 complex, inhibiting SMAD2/3:SMAD4-mediated transcription (Sun et al. 1999, Luo et al. 1999, Strochein et al. 1999). Experimental findings suggest that SMAD2 and SMAD3 may target SKI and SKIL for degradation (Strochein et al. 1999, Sun et al. 1999 PNAS, Bonni et al. 2001), and that the ratio of SMAD2/3 and SKI/SKIL determines the outcome (inhibition of SMAD2/3:SMAD4-mediated transcription or degradation of SKI/SKIL). SKI and SKIL are overexpressed in various cancer types and their oncogenic effect is connected with their ability to inhibit signaling by TGF-beta receptor complex.
Inputs: Phospho-r-SMAD1/5/8:Co-SMAD complex + SKI
Outputs: p-2S-SMAD1/5/8:SMAD4:SKI
Compartment: nucleoplasm
Where:
  p-2S-SMAD1/5/8:SMAD4:SKI = complex of SKI, Phospho-r-SMAD1/5/8:Co-SMAD complex
Evidence (PubMed): 10485843, 10549282, 10535941, 11121043, 11389444, 10531062

10. Ubiquitin-dependent degradation of the Smad complex terminates BMP2 signalling
The nuclear R-SMAD:Co-SMAD complex recruits ubiquitin conjugating enzymes, such as UBE2D1 and UBE2D3, that ubiquitinate the complex and eventually lead to its proteasomal degradation. This provides an end point to the signaling pathway.
Inputs: Phospho-r-SMAD1/5/8:Co-SMAD complex
Compartment: nucleoplasm
Catalyst: Nuclear ubiquitin ligase, ubiquitin-protein transferase activity
Where:
  Nuclear ubiquitin ligase = any of UBE2D1, UBE2D3
Evidence (PubMed): 10587642, 11571290, 10587654

11. I-Smad competes with Co-Smad for R-Smad1/5/8
I-SMAD selectively antagonizes BMP-activated Smad1/5/9 by acting as a CO-SMAD decoy.
Inputs: I-SMAD + p-2S-SMAD1/5/8
Outputs: I-SMAD:p-2S-SMAD1/5/8
Compartment: cytosol
Where:
  I-SMAD = any of SMAD6, SMAD7
  I-SMAD:p-2S-SMAD1/5/8 = complex of I-SMAD, p-2S-SMAD1/5/8
Evidence (PubMed): 9436979

12. I-Smad competes with R-Smad1/5/8 for type I receptor
I-SMADs reside in the nucleus presumably to be sequestered from the BMP2:receptor complex and thus avoid inappropriate silencing of the signalling pathway. Upon activation of the signalling pathway, I-SMADs exit the nucleus and are recruited to the signalling BMP2:receptor complex. I-SMADs directly bind to the so-called L45 loop of the type I receptor, the site of binding of R-SMADs. Thus, I-SMADs competitively inhibit the activation/phosphorylation of R-SMADs.
Inputs: I-SMAD [cytosol] + BMP:BMPRII:P-BMPRI [plasma membrane]
Outputs: BMP2:BMP type II receptor:Phospho-BMP type I receptor:I-SMAD [plasma membrane]
Where:
  BMP2:BMP type II receptor:Phospho-BMP type I receptor:I-SMAD = complex of I-SMAD, BMP:BMPRII:P-BMPRI
Evidence (PubMed): 12857866, 12519765

13. I-Smad binds to type I receptor, preventing Smad1/5/8 from being activated
Smad6 and Smad7, the two I-Smads, bind directly to the BMP type I receptors and recruit the ubiquitin ligase Smurf1. This reaction leads to competitive inhibition of R-Smad binding to the type I receptor and activating phosphorylation by the receptor, and also leads to BMP receptor ubiquitination and degradation.
Inputs: BMP:BMPRII:P-BMPRI [plasma membrane] + I-SMAD:SMURF [cytosol]
Outputs: BMP:p-BMPR:I-SMAD:SMURF [plasma membrane]
Where:
  I-SMAD:SMURF = complex of I-SMAD, SMURF
  SMURF = any of SMURF2, SMURF1
  BMP:p-BMPR:I-SMAD:SMURF = complex of BMP:BMPRII:P-BMPRI, I-SMAD:SMURF
Evidence (PubMed): 11278251, 12151385, 12857866

14. AMHR2 binds AMH
Anti-Müllerian hormone (AMH), also known as Müllerian inhibiting substance (MIS), is a member of the Transforming growth factor Beta (TGFB) superfamily (Massagué 1998). It plays a crucial role during male sexual differentiation, inducing the regression of the Müllerian ducts in male fetuses (Nef & Parada 2000). Mutations in the AMH gene (Cate et al.1986) cause Persistent Müllerian duct syndrome, a rare form of male pseudohermaphroditism (Belville et al. 1999, MacLaughlin & Donahoe 2004). As a member of the TGFB superfamily, it was expected that AMH signaling would resemble the signaling pathways defined for other family members (Visser 2003). TGFB family members signal through a heteromeric receptor complex consisting of two related serine/threonine kinase receptors, the type I and II receptors. The dimeric ligand initially binds to the type II receptor, which recruits and phosphorylates the type I receptor. This activates the type I receptor resulting in phosphorylation of Smad proteins.
Prior to secretion, AMH undergoes glycosylation and dimerization to produce a 144-kDa dimer composed of identical disulphide-linked 72-kDa monomer subunits; each monomer contains an N-terminal domain 'pro' region and a C-terminal domain 'mature' region. The type II receptor for AMH is AMHR2 (Baarends et al. 1994, di Clemente et al. 1994, Teixeira et al. 1996). AMH must be cleaved to bind AMHR2 but dissociation of the pro-region from the mature C-terminal dimer is not required for this initial interaction (di Clemente et al. 2010). The AMH:AMHR2 complex has been reported to recruit in a context specific manner two candidate type I receptors, Bone morphogenetic protein receptor type-1B (BMPR1A, ALK3) (Jamin et al. 2002), and Activin receptor type-1 (ACVR1, ALK2) (Clarke et al. 2001, Visser et al. 2001) leading to SMAD1/5/8 activation (Gouedard et al. 2000, Zhan et al. 2006).
Inputs: AMHR2 dimer [plasma membrane] + AMH dimer [extracellular region]
Outputs: AMH dimer:AMHR2 dimer [plasma membrane]
Where:
  AMHR2 dimer = complex of 2 AMHR2
  AMH dimer = complex of 2 AMH
  AMH dimer:AMHR2 dimer = complex of AMHR2 dimer, AMH dimer
Evidence (PubMed): 11376112, 14736929, 7997230, 8469238, 8119126, 20861221, 10727997, 11376113, 9759503, 10854429, 11124800, 16687449, 12368913, 14656478, 8536608, 3754790

15. The ligand trap binds the ligand BMP2, blocking BMP signalling
BMP ligand traps are cystine-knot containing proteins which bind BMPs and antagonise their actions. They are active during organ development and morphogenesis. Different BMP ligand traps show specific spatio-temporal expression during development, and selective activity against specific BMP ligands.
Inputs: BMP2 dimer + Ligand Trap
Outputs: Ligand Trap:BMP2
Compartment: extracellular region
Where:
  Ligand Trap = any of CER1, CHRDL1, FSTL1, GREM2, NOG
  Ligand Trap:BMP2 = complex of BMP2 dimer, Ligand Trap
Evidence (PubMed): 17029022

16. ACVRL1 binds BMP9,BMP10
Growth/differentiation factor 2 (Bone morphogenic protein 9, BMP9, GDF2) and Bone morphogenetic protein 10 (BMP10) bind with sub-nanomolar affinities to both the type I receptor Serine/threonine-protein kinase receptor R3 (ACVRL1, Activin receptor-like kinase 1, ALK1) and the type II receptor Activin receptor type-2B (ActR-IIB, ACVR2B) (Scharpfenecker et al. 2007, Laurent et al. 2007, Townson et al. 2012). BMP9 also bind with high affinity the type II receptors Bone morphogenetic protein receptor type-2 (BMPR2) and Activin receptor type-2A (ACVR2A, ActRIIA) (Kuo et al. 2014; Kienast et al. 2016). BMP9 binding leads to phosphorylation of Mothers against decapentaplegic homolog 1 (SMAD1), SMAD5 and SMAD8 in microvascular endothelial cells (David et al. 2007).
ACVRL1 is an important regulator of normal blood vessel development as well as pathological tumor angiogenesis (Massague 1998).
Inputs: ACVRL1 [plasma membrane] + GDF2 dimer, BMP10 dimer [extracellular region]
Outputs: ACVRL1:GDF2 dimer, BMP10 dimer [plasma membrane]
Where:
  GDF2 dimer, BMP10 dimer = any of GDF2 dimer, BMP10 dimer
  GDF2 dimer = complex of 2 GDF2
  BMP10 dimer = complex of 2 BMP10
  ACVRL1:GDF2 dimer, BMP10 dimer = complex of ACVRL1, GDF2 dimer, BMP10 dimer
Evidence (PubMed): 9759503, 26677222, 22718755, 24559319, 17311849, 17068149

17. Ubiquitin-dependent degradation controls basal levels of R-Smad1/5/8
SMAD2 is polyubiquitinated by SMURF2 and targeted for proteasome-mediated degradation.
Inputs: SMAD1/5/8
Compartment: cytosol
Catalyst: SMURF, ubiquitin protein ligase activity
Evidence (PubMed): 11158580, 10458166, 11016919

Genes (31): ACVR2A, ACVR2B, ACVRL1, AMH, AMHR2, BMP10, BMP2, BMPR1A, BMPR1B, BMPR2, CER1, CHRDL1, FSTL1, GDF2, GREM2, INHA, INHBA, NOG, SKI, SMAD1, SMAD4, SMAD5, SMAD6, SMAD7, SMAD9, SMURF1, SMURF2, TGFBR3, UBE2D1, UBE2D3, ZFYVE16